# UxuR3 regulon

Organism: Burkholderia sp. 383
Source: RegPrecise 3
Regulator type: Transcription factor
Size: 3 genes in 2 operons
Method: comparative genomics reconstruction; positions are relative to the first gene's start codon

Regulated operons:
- uxuR3. Sites: TGATTGGTATGCCAGTTG at -189 (score 5.4); ATAGTGGTTTACCAGTTG at -165 (score 5.3); GAATTGGTGTACCATTTT at -67 (score 5.1). Genes: uxuR3 (Bcep18194_B1359): Predicted transcriptional regulator for glucuronate utilization, GntR family.
- uxuA-Sugar phosphate permease. Sites: AAAATGGTACACCAATTC at -226 (score 5.1); CAACTGGTAAACCACTAT at -128 (score 5.3); CAACTGGCATACCAATCA at -104 (score 5.4). Genes: uxuA (Bcep18194_B1358): Mannonate dehydratase (EC 4.2.1.8); Sugar phosphate permease (Bcep18194_B1357): Probable sugar transporter.

Biological process: Glucuronate utilization
Regulator family: GntR/Others
Regulator locus tag: Bcep18194_B1359
Regulog: UxuR3 - Burkholderia
